MNXR183006: reaction in the MetaNetX namespace

Reaction: phosphatidylethanolamine (MNXM115) + (GlcN)1(Ino(acyl)-P)1(Man)4(EtN)2(P)2 (MNXM174063) = (GlcN)1(Ino(acyl)-P)1(Man)4(EtN)3(P)3 (MNXM174064) + 1,2-Diacyl-sn-glycerol (MNXM738571)
Not balanced or not checked.
Compounds:
- phosphatidylethanolamine (MNXM115; chebi:16038), C7H12NO8P*2, charge 0, SMILES [*]C(=O)OCC(COP(=O)(O)OCCN)OC([*])=O
- (GlcN)1(Ino(acyl)-P)1(Man)4(EtN)2(P)2 (MNXM174063; seedM:cpd21596)
- (GlcN)1(Ino(acyl)-P)1(Man)4(EtN)3(P)3 (MNXM174064; seedM:cpd21604)
- 1,2-Diacyl-sn-glycerol (MNXM738571; seedM:cpd11423), C5H6O5*2, charge 0, SMILES [*]C(=O)OCC(CO)OC([*])=O

The same reaction in each source database:
- ModelSEED rxn39533: Phosphatidylethanolamine + (GlcN)1(Ino(acyl)-P)1(Man)4(EtN)2(P)2 = 1,2-Diacyl-sn-glycerol + (GlcN)1(Ino(acyl)-P)1(Man)4(EtN)3(P)3
